GYS1 (glycogen synthase 1 (muscle))
Signalling relations curated in SPIKE. Organism: Homo sapiens.

- Upstream: CK2 regulates (effect not stated) GYS1 by phosphorylation [Cohen 2001, PMID 11584304]
- Upstream: GSK3B inhibits (-) GYS1 by phosphorylation [Doble 2003, PMID 12615961]
- Upstream: PPP1R3A activates (+) GYS1 by dephosphorylation [MacAulay 2005, PMID 15632169]
- Upstream: CK2 inhibits (-) GYS1 by phosphorylation [Doble 2003, PMID 12615961]
- Upstream: DYRK2 inhibits (-) GYS1 by phosphorylation [Skurat 2004, PMID 14593110]
- Interacts with: GYG2 (IP) [PMID 16189514]; GABARAPL1 [PMID 20562859]; PRKAB1 (Y2H) [PMID 17145710, 17353931]; SIRT2 (Y2H) [PMID 17145710, 17353931]; GYG1 (IP) [PMID 16189514, 17055998]; GSK3B (Y2H) [PMID 17145710]